Caption: A simplified overview of the metabolic network implemented by a hypothetical minimal genome of 208 protein-coding genes derived by an integrated approach (modified from ). Names of substrates freely available for the hypothetical minimal cell are represented inside a frame. Two sink metabolites are labelled in grey. Coenzyme metabolism (except the folate metabolism linked to TTP biosynthesis) is shown in the inset and was not considered in the stoichiometric analysis. Wider arrows in the glycolytic pathway indicate the two steps where ATP is synthesized by substrate-level phosphorylation.
Paper: Structural analyses of a hypothetical minimal metabolism. Toni Gabaldón, et al. Philos Trans R Soc Lond B Biol Sci. 2007 Oct 29;362(1486):1751-1762. PMC2442391, F1
Pathway figure: A simplified overview of the metabolic network implemented by a hypothetical minimal genome of 208 protein-coding genes derived by an integrated approach (modified from )
